Glycerophospholipid metabolism in Actinobacillus pleuropneumoniae serotype 7 (strain AP76)

Class: Membrane lipid metabolism

Member: Glycerol-3-phosphate dehydrogenase [NAD(P)+], gene gpsA (APP7_1570), UniProt B3GYJ1, EC 1.1.1.94
  dihydroxyacetone phosphate + NADH + H(+) => sn-glycerol 3-phosphate + NAD(+) [RHEA:11092]
  dihydroxyacetone phosphate + NADPH + H(+) => sn-glycerol 3-phosphate + NADP(+) [RHEA:11096]
  Location: Cytoplasm
  Evidence for the pathway: by sequence model
